MNXR195775: 3,4-Dihydroxy-L-phenylalanine:oxygen 4,5-oxidoreductase (recyclizing)

Reaction: NADH + Stizolobic acid = 4-(L-Alanin-3-yl)-2-hydroxy-cis,cis-muconate 6-semialdehyde + NAD(+)
Mass and charge balanced.
EC numbers: 1.13.11.29 (stizolobate synthase)

The same reaction in each source database:
- ModelSEED rxn03153 (3,4-Dihydroxy-L-phenylalanine:oxygen 4,5-oxidoreductase (recyclizing); (recyclizing); 3,4-Dihydroxy-L-phenylalanine:oxygen 4,5-oxidoreductase; R04598): NAD + 4-(L-Alanin-3-yl)-2-hydroxy-cis,cis-muconate 6-semialdehyde = NADH + H+ + Stizolobate
